Paper: PMC6954317
Pathway figure: Synthesis pathway to afford quinolone-fragment precursors 1a-i
